Fe(II)-nicotianamine transport in phloem

Organisms with evidence: Oryza
Source: PlantCyc 17.0

Steps:
1. Fe2+ + L-nicotianamine => Fe(II)-nicotianamine (RXN-9472; spontaneous)
2. Fe(II)-nicotianamine => Fe(II)-nicotianamine (RXN-9473; transport across a membrane, sides not stored in this copy)
   enzyme: Fe-nicotianamine transporter [Oryza], encoded by OsYSL2; evidence: PMID 15255870. Note: OsYSL2 was detected by northern blot analysis of rice under Fe deficient and Fe sufficient conditions. The transcripts were not observed in roots and shoots but were abundantly present in leaves of iron deficient plants. This gene is a transporter involved in long distance transport of Fe in rice.

Genes (1): OsYSL2

Identifier: PWY-5949
Pathway class: Inorganic Nutrient Metabolism; Transport
References: PMID 17485078

Summary:
The transport of Fe(II) into the plant involves both short and long distance transport. In rice a transporter capable of chelating Fe and transporting it long distance through phloem has been identified [PMID 17485078]. Nicotianamine occurs in all plants and chelates metal cations and is present in all plant organs. But unlike phytosiderophores it is not secreted an dis thought to have a role in the internal transport of Fe and other metal The amount of NA and metals correlate in phloem.
